Organism: Borreliella burgdorferi (strain ATCC 35210 / DSM 4680 / CIP 102532 / B31) (Borrelia burgdorferi)

Member: Phosphatidylglycerol--prolipoprotein diacylglyceryl transferase, gene lgt (BB_0362), UniProt O51337, EC 2.5.1.145
  L-cysteinyl-[prolipoprotein] + a 1,2-diacyl-sn-glycero-3-phospho-(1'-sn-glycerol) = an S-1,2-diacyl-sn-glyceryl-L-cysteinyl-[prolipoprotein] + sn-glycerol 1-phosphate + H(+) [RHEA:56712]
  Location: Cell inner membrane; Multi-pass membrane protein
  Function: Catalyzes the transfer of the diacylglyceryl group from phosphatidylglycerol to the sulfhydryl group of the N-terminal cysteine of a prolipoprotein, the first step in the formation of mature lipoproteins.
  Evidence for the pathway: by sequence model

Pathway: lipoprotein biosynthesis (diacylglyceryl transfer) (protein modification) in Borreliella burgdorferi (strain ATCC 35210 / DSM 4680 / CIP 102532 / B31) (Borrelia burgdorferi).
